MNXR112948: UDP-D-glucuronate:5,6,7-trihydroxyflavone 7-O-glucuronosyltransferase

Reaction: UDP + baicalin = UDP-alpha-D-glucuronate + baicalein
Mass and charge balanced.
EC numbers: 2.4.1.253 (baicalein 7-O-glucuronosyltransferase)

The same reaction in each source database:
- KEGG R09529 (UDP-D-glucuronate:5,6,7-trihydroxyflavone 7-O-glucuronosyltransferase): UDP-glucuronate + Baicalein <=> UDP + Baicalin
- MetaCyc RXN-11755: UDP-alpha-D-glucuronate + baicalein => H+ + UDP + baicalin
- Rhea 28314: baicalein + UDP-alpha-D-glucuronate = baicalin + UDP
- SABIO-RK 14553: Baicalein + UDP-D-glucuronate = UDP + Baicalin
- ModelSEED rxn16370 (UDP-D-glucuronate:5,6,7-trihydroxyflavone 7-O-glucuronosyltransferase; R09529; UBGAT; baicalein 7-O-glucuronosyltransferase): H+ + UDPglucuronate + Baicalein = UDP + Baicalin
